A compound

## Properties
Formula: C12H18O3
Exact mass: 210.1256
Mol weight: 210.27

## Reactions
S-Adenosyl-L-methionine + this compound <=> S-Adenosyl-L-homocysteine + Methyl jasmonate (R05759, EC 2.1.1.141)
this compound + NADPH + H+ + Oxygen <=> trans-12-Hydroxyjasmonic acid + NADP+ + H2O (R11446, EC 1.14.13.228)
Jasmonoyl-L-amino acid + H2O <=> this compound + L-Amino acid (R11622, EC 3.5.1.127)
ATP + this compound + L-Amino acid <=> AMP + Diphosphate + Jasmonoyl-L-amino acid (R11950, EC 6.3.2.52)

## Pathways
alpha-Linolenic acid metabolism (map00592)
Biosynthesis of plant secondary metabolites (map01060)
Biosynthesis of plant hormones (map01070)
Metabolic pathways (map01100)
Biosynthesis of secondary metabolites (map01110)
Plant hormone signal transduction (map04075)

## Modules
Jasmonic acid biosynthesis (M00113)

## Classification
Lipids > FA  Fatty acyls > FA02 Octadecanoids > FA0202 Jasmonic acids
Phytochemical compounds > Fatty acids related compounds > Fatty acids > Others

Name of this compound: (-)-Jasmonic acid
KEGG compound C08491
Also called: Jasmonic acid; {(1R,2R)-3-Oxo-2-[(Z)pent-2-enyl]cyclopent-2-enyl}acetic acid; Jasmonate; (-)-Jasmonate

## Cross-references
CAS: 6894-38-8
PubChem: 10684
ChEBI: 181431 18292
LIPIDMAPS: LMFA02020001
KNApSAcK: C00000218 C00049053
PDB-CCD: JAA[PDBj]
J-GLOBAL: J15.678G
